Cuzd1: innate immunity interactions
Curated in InnateDB. Organism: Mus musculus.

- Cuzd1 interacts with Ptgs2 (physical association; Ptgs2 dna). chromatin immunoprecipitation assay, granulosa cell line, PMID 25803847